Type: protein
Organism: Homo sapiens

Curated causal relations that act on it:
AURKA (Aurora kinase A) up-regulates [this protein] by phosphorylation at Ser24 (REEVPRRsGLSAGHR), Ser85 (RQRVRYDsSNQVKGK).
  Evidence (PMID 12354758; Homo sapiens, HeLa cell): These results suggest that the biochemical changes of [this protein] may be intimately related to the targeting of [this protein] to centrosomes. aurora-a phosphorylates [this protein]

Regulated entity: MBD3
Identifier: O95983
Protein name: Methyl-CpG-binding domain protein 3